The Translocon-associated Protein Subunit beta (TPS-Beta) Family (TC 8.A.191)
============================================================

Transporter Classification Database family. Class 8: Accessory Factors Involved in Transport; subclass 8.A: Auxiliary transport proteins. 9 transport systems.

8.A.191.1.1  TRAP proteins are parts of complexes whose function is to bind calcium to the ER membrane and thereby regulate the retention of ER resident proteins. SSR2 is also an oncogene (see family description).
  Example: SSR2 of Homo sapiens
  Protein: SSR2 (P43308) - Translocon-associated protein subunit beta - Homo sapiens (Human) - 1 TMS - Endoplasmic reticulum membrane / Single-pass type I membrane protein

8.A.191.1.2  Translocon-associated protein beta subunit, SSR2, of 191 aas and 2 TMSs, N- and C-teminal.
  Example: SSR2 of Zostera marina
  Protein: KMZ60510.1 - putative Translocon-associated protein, beta subunit - Zostera marina - 2 TMS

8.A.191.1.3  Uncharacterized protein of 229 aas and 2 or 3 TMSs, with one N-terminal, one C-terminal, and possibly one centrally located.
  Example: UP of Haematococcus lacustris
  Protein: GFH14034.1 - uncharacterized protein HaLaN_10007 - Haematococcus lacustris - 1 TMS

8.A.191.1.4  Uncharacterized protein of 229 aas and 2 or 3 TMSs, one N-terminal, one C-terminal and possibly one centrally located.
  Example: UP of Pelomyxa schiedti
  Protein: KAH3759410.1 - hypothetical protein Pelo_8776 - Pelomyxa schiedti - 3 TMS

8.A.191.1.5  Uncharacterized protein of 283 aas and 2 - 4 TMSs, one N-terminal, one C-terminal and up to 2 more centrally located.
  Example: UP of Folsomia candida
  Protein: XP_035709607.1 - uncharacterized protein LOC118436190 - Folsomia candida - 4 TMS

8.A.191.1.6  Translocon-associated protein beta-domain-containing protein, SSR2, of 198 aas and two TMSs, N- and C-terminal, possibly plus one of two more,centrally located.
  Example: SSR2 of Blyttiomyces helicus
  Protein: RKO88502.1 - translocon-associated protein beta-domain-containing protein - Blyttiomyces helicus - 2 TMS

8.A.191.1.7  Translocon-associated protein beta (TRAPB) of 189 aas and 2 TMSs, N- and C-terminal.
  Example: TRAPB of Monocercomonoides exilis
  Protein: KAH7815032.1 - putative Translocon-associated protein beta (TRAPB) - Monocercomonoides exilis - 1 TMS

8.A.191.1.8  Uncharacterized protein of 597 aas with a C-terminal domain homologous to the members of this family. This domain is flanked by two TMSs. It may be a partial sequence.
  Example: UP of Auxenochlorella protothecoides
  Protein: RMZ54818.1 - hypothetical protein APUTEX25_000335, partial - Auxenochlorella protothecoides - 2 TMS

8.A.191.1.9  Uncharacterized protein of 517 aas and a C-terminal domain homolgous to members of this family. The protein has two certain TMSs at its extreme N-terminus and its extreme C-terminus, as well as one or two fairly hydrophobic TMS in the region of residues 360 - 410.
  Example: UP of an ANME-2 cluster archaeon
  Protein: PXF60217.1 - MAG: hypothetical protein C4B59_09675 - ANME-2 cluster archaeon - 2 TMS